RHEA:21748: methylglyoxal reductase (NADPH)

Enzyme classification: EC 1.1.1.283, methylglyoxal reductase (NADPH)
Equation: (S)-lactaldehyde + NADP(+) = methylglyoxal + NADPH + H(+)
Participants:
- (S)-lactaldehyde: CHEBI:18041; formula C3H6O2, charge 0; SMILES C[C@H](O)C=O
- NADP(+) [NADP(3−)]: CHEBI:58349; formula C21H25N7O17P3, charge -3; SMILES NC(=O)c1ccc[n+]([C@@H]2O[C@H](COP(=O)([O-])OP(=O)([O-])OC[C@H]3O[C@@H](n4cnc5c(N)ncnc54)[C@H](OP(=O)([O-])[O-])[C@@H]3O)[C@@H](O)[C@H]2O)c1
- methylglyoxal: CHEBI:17158; formula C3H4O2, charge 0; SMILES CC(=O)C=O
- NADPH [NADPH(4−)]: CHEBI:57783; formula C21H26N7O17P3, charge -4; SMILES NC(=O)C1=CN([C@@H]2O[C@H](COP(=O)([O-])OP(=O)([O-])OC[C@H]3O[C@@H](n4cnc5c(N)ncnc54)[C@H](OP(=O)([O-])[O-])[C@@H]3O)[C@@H](O)[C@H]2O)C=CC1
- H(+) [hydron]: CHEBI:15378; formula H, charge 1; SMILES [H+]
Reaction SMILES (left to right): [H]C(=O)[C@H](C)O.NC(=O)C1=CC=C[N+]([C@@H]2O[C@H](COP(=O)([O-])OP(=O)([O-])OC[C@H]3O[C@@H](N4C=NC5=C4N=CN=C5N)[C@H](OP(=O)([O-])[O-])[C@@H]3O)[C@@H](O)[C@H]2O)=C1>>[H]C(=O)C(C)=O.NC(=O)C1=CN([C@@H]2O[C@H](COP(=O)([O-])OP(=O)([O-])OC[C@H]3O[C@@H](N4C=NC5=C4N=CN=C5N)[C@H](OP(=O)([O-])[O-])[C@@H]3O)[C@@H](O)[C@H]2O)C=CC1.[H+]
Status: approved, chemically balanced.
Gene Ontology function: GO:0043892 methylglyoxal reductase (NADPH) activity
Cross-references: EcoCyc 1.1.1.283-RXN; MetaCyc 1.1.1.283-RXN; KEGG R07139
Specific form of: a secondary alcohol + NADP(+) = a ketone + NADPH + H(+) (RHEA:19257)

Enzymes curated in Swiss-Prot (3 proteins, 3 organisms):
- Saccharomyces cerevisiae (strain ATCC 204508 / S288c) (Baker's yeast): GRE2, NADPH-dependent methylglyoxal reductase GRE2 (Q12068; physiological direction right-to-left; experimental; PMID:12722185, PMID:16999827, PMID:3896793)
- Bacillus subtilis (strain 168): yvgN, Glyoxal reductase (O32210)
- Candida albicans (strain SC5314 / ATCC MYA-2876) (Yeast): GRP2, Putative NADPH-dependent methylglyoxal reductase GRP2 (P83775; by similarity)

Literature: PMID:16999827, PMID:3896793, PMID:20606287, PMID:12722185, PMID:20111861, PMID:20237665
